Organism: Bos taurus
Type: enzyme
General function: Involved in arginine binding

## Associated metabolites
Tetrahydrobiopterin; L-Arginine

Protein: Inducible nitric oxid synthase (gene iNOS, UniProt Q6ZXD5, BMDBP00557)